Organism: Homo sapiens

Regulation collected from pathway and interaction resources:
- AR (Androgen receptor) regulates transcription of [this gene product] [HTRIdb; PMID 20610535]
- MYC (Myc proto-oncogene protein) represses transcription of [this gene product] [TFactS; PMID 11085504]

Intercellular roles and location: intracellular

Target: ZXDB
Identifier: P98169
Protein name: Zinc finger X-linked protein ZXDB